L-proline biosynthesis in Agathobacter rectalis (strain ATCC 33656 / DSM 3377 / JCM 17463 / KCTC 5835 / VPI 0990) (Eubacterium rectale)

Class: Amino-acid biosynthesis

Sub-pathway: L-glutamate 5-semialdehyde from L-glutamate
Step 2 of 2: Gamma-glutamyl phosphate reductase, gene proA (EUBREC_1651), UniProt C4Z9V4, EC 1.2.1.41
  L-glutamate 5-semialdehyde + phosphate + NADP(+) = L-glutamyl 5-phosphate + NADPH + H(+) [RHEA:19541]
  Location: Cytoplasm
  Evidence for the pathway: by sequence model
